# Metominostrobin
KEGG compound C18559

## Properties
* Formula: C16H16N2O3
* Exact mass: 284.1161
* Mol weight: 284.31

## Classification
* Pesticides > Pesticides > Fungicides > Strobilurin fungicides

## Cross-references
* CAS: 133408-50-1
* PubChem: 124489233
* ChEBI: 81831
